Mapk12 (mitogen-activated protein kinase 12)
Rattus norvegicus, PhosphoSitePlus kinase-substrate dataset

Notation: residue and position, then seven residues on each side, with modifiable residues in lower case

Substrates (3):
- Dlg4 (discs large MAGUK scaffold protein 4): T287 TDyPtAMtPTsPRRY in PDZ_assoc (in vitro, human kinase); S290 PtAMtPTsPRRYsPV in PDZ_assoc (in vitro, human kinase)
- Dlg1 (discs large MAGUK scaffold protein 1): T209 VNTDSLEtPTYVNGT in MAGUK_N_PEST (in vivo, human kinase); S442 YLGQTPAsPARYsPI in PDZ_assoc (in vivo, human kinase); S158 FVSHSHIsPIKPTEA in MAGUK_N_PEST (in vivo, human kinase); S122 VLPSERIsPQVPNEV in MAGUK_N_PEST (in vitro); T209 VNTDSLEtPTYVNGT in MAGUK_N_PEST (in vitro); S442 YLGQTPAsPARYsPI in PDZ_assoc (in vitro); S447 PAsPARYsPISKAVL in PDZ_assoc (in vitro); S158 FVSHSHIsPIKPTEA in MAGUK_N_PEST (in vitro); S431 QSVDNHVsPSSYLGQ in PDZ_assoc (in vitro)
- Sh3bp5 (SH3-domain binding protein 5): S353 PGSLDLPsPVSLSEF (in vitro, human kinase)
